EC 1.14.14.183: taxoid 2alpha-hydroxylase (BRENDA)
MetaCyc pathways: 2alpha,7beta-dihydroxylation of taxusin

Protein:
- Taxus cuspidata [Chau 2004]

Natural substrates and products:
- 7beta-hydroxytaxusin + [reduced NADPH-hemoprotein reductase] + O2 -> 2alpha,7beta-dihydroxytaxusin + [oxidized NADPH-hemoprotein reductase] + H2O; Taxus cuspidata [Chau 2004]
- taxusin + [reduced NADPH-hemoprotein reductase] + O2 -> 2alpha-hydroxytaxusin + [oxidized NADPH-hemoprotein reductase] + H2O; Taxus cuspidata [Chau 2004]

Cofactors:
- cytochrome P450; Taxus cuspidata [Chau 2004]

KM:
- 0.0105 mM for taxusin (pH 7.8, 31°C); Taxus cuspidata [Chau 2004]

kcat:
- 0.05 s-1 for taxusin (pH 7.8, 31°C); Taxus cuspidata [Chau 2004]

Function:
- physiological function (taxusin is hydroxylated by both taxoid 7beta-hydroxylase and taxoid 2alpha-hydroxylase, and both enzymes are capable of the reciprocal conversion of their respective pentaol tetraacetate products to the hexaol tetraacetate); Taxus cuspidata [Chau 2004]

Subunits:
- x * 55000, SDS-PAGE, recombinant protein; Taxus cuspidata [Chau 2004]

pH optimum:
- 7.8; Taxus cuspidata [Chau 2004]

Cloning:
- expression in yeast; Taxus cuspidata [Chau 2004]

References:
[Chau 2004] Chau, M.; Croteau, R. Molecular cloning and characterization of a cytochrome P450 taxoid 2alpha-hydroxylase involved in Taxol biosynthesis (2004), Arch. Biochem. Biophys., 427, 48-57 .